Relations of Homo sapiens NAD(1-) in HumanCyc, through Pathway Commons
These relations were computed from reaction records, so a cited paper may support only one of the underlying steps.

NAD(1-) is produced from water.
NAD(1-) is used to produce ADP-D-ribose(2-) [PMID 8382685, 8394137, 8527488, 10331643, 11866528, 16690024 and 2 more]; NADH(2-) [PMID 2005110, 8616157, 10673423, 31462775, 34155914]; cyclic ADP-beta-D-ribose; nicotinamide [PMID 8382685, 8394137, 8527488, 10331643, 11866528, 16690024 and 2 more].
NAD(1-) reacts with NADPH(4-) [PMID 2005110, 8616157, 10673423, 31462775, 34155914]; water [PMID 1637327, 2129526, 8382685, 8394137, 8527488, 10331643 and 5 more].